Ortholog: DNA polymerase gamma 1
KEGG ortholog K02332
Symbol: POLG
EC: 2.7.7.7

Pathways
  Base excision repair (map03410)
  Mitophagy - yeast (map04139)

Diseases
  Mitochondrial DNA depletion syndrome (H00469)
  Progressive external ophthalmoplegia (H01118)
  Mitochondrial recessive ataxia syndrome (H01384)
  Alpers syndrome (H01389)
  Mitochondrial neurogastrointestinal encephalomyopathy (H01390)
  Autosomal recessive progressive external ophthalmoplegia (H01395)

Functional classification
  KEGG Orthology (KO) > Brite Hierarchies > Protein families: genetic information processing > DNA replication proteins
  KEGG Orthology (KO) > Brite Hierarchies > Protein families: genetic information processing > Mitochondrial biogenesis
  Enzymes > 2. Transferases > 2.7  Transferring phosphorus-containing groups > 2.7.7  Nucleotidyltransferases > 2.7.7.7  DNA-directed DNA polymerase
  DNA replication proteins > Eukaryotic type > DNA Replication Elongation Factors > DNA polymerase gamma complex (mitochondrial)
  Mitochondrial biogenesis > Mitochondrial DNA transcription, translation, and replication factors > Mitochondrial DNA replication factors > Mitochondrial DNA polymerase
  DNA polymerases [br01612.html] > DNA polymerases in prokaryotes, eukaryotes and viruses

Genes in model organisms
  Homo sapiens (human): POLG
  Mus musculus (house mouse): Polg
  Drosophila melanogaster (fruit fly): PolG1
  Caenorhabditis elegans (nematode): polg-1
  Saccharomyces cerevisiae (budding yeast): MIP1
  Rattus norvegicus (rat): Polg
  Danio rerio (zebrafish): polg
  Schizosaccharomyces pombe (fission yeast): pog1

Cross-references
  COG: COG0749
  GO: 0003887

References
  Eerola J et al. POLG1 polyglutamine tract variants associated with Parkinson's disease. Neurosci Lett 477:1-5 (2010) doi:10.1016/j.neulet.2010.04.021
  Lewis DL et al. Catalytic subunit of mitochondrial DNA polymerase from Drosophila embryos. Cloning, bacterial overexpression, and biochemical characterization. J Biol Chem 271:23389-94 (1996) PMID:8798543
  Zhang Y et al. The role of autophagy in mitochondria maintenance: characterization of mitochondrial functions in autophagy-deficient S. cerevisiae strains. Autophagy 3:337-46 (2007) doi:10.4161/auto.4127
  Stumpf JD et al. mip1 containing mutations associated with mitochondrial disease causes mutagenesis and depletion of mtDNA in Saccharomyces cerevisiae. Hum Mol Genet 19:2123-33 (2010) doi:10.1093/hmg/ddq089
